2-acylglycerol-3-phosphate O-acyltransferase
EC 2.3.1.52
Class: Transferases > Acyltransferases > Transferring groups other than aminoacyl groups
Systematic name: acyl-CoA:2-acyl-sn-glycerol 3-phosphate O-acyltransferase
Also called: 2-acylglycerophosphate acyltransferase

## Reaction
  acyl-CoA + 2-acyl-sn-glycerol 3-phosphate = CoA + 1,2-diacyl-sn-glycerol 3-phosphate

## Reactions in KEGG
  Acyl-CoA + 2-Acyl-sn-glycerol 3-phosphate <=> CoA + Phosphatidate (R02242)

## Substrates
  acyl-CoA; 2-acyl-sn-glycerol 3-phosphate

## Products
  CoA; 1,2-diacyl-sn-glycerol 3-phosphate

## Pathways
  Glycerophospholipid metabolism (map00564)
  Biosynthesis of secondary metabolites (map01110)

## Comment
  Saturated acyl-CoA thioesters are the most effective acyl donors.

## History
  EC 2.3.1.52 created 1976

## References
  Yamashita S et al. Acyl-donor specificities of partially purified 1-acylglycerophosphate acyltransferase, 2-acylglycerophosphate acyltransferase and 1-acylglycerophosphorylcholine acyltransferase from rat-liver microsomes. Eur J Biochem 38:25-31 (1973) PMID:4774123
